Complex: MRAS-PPP1CB-SHOC2 complex
Species: Homo sapiens
Database: CORUM
Description: MRAS and SHOC2 function both as targeting and substrate-specifying subunits for PP1. MRAS will stimulate formation of the complex within plasma membrane microdomains at sites of activation by extracellular signals. Additionally, MRAS and SHOC2 selectively stimulate the phosphatase activity of the complex, both in vivo and in vitro, against the S259 RAF inhibitory site, but not other phosphorylation sites within the same RAF molecule.
Functions: membrane; phosphorylation
Cell line: HEK293T cells
Purification: anti tag coimmunoprecipitation
Reference: PMID 24211266

Subunits (3):
- MRAS (muscle RAS oncogene homolog): Ras-related protein M-Ras
- PPP1CB (protein phosphatase 1 catalytic subunit beta): Serine/threonine-protein phosphatase PP1-beta catalytic subunit
- SHOC2 (SHOC2 leucine rich repeat scaffold protein): Leucine-rich repeat protein SHOC-2
